MNXR178384: RXN0-1683.ce.maizeexp.N-ACETYL-D-GLUCOSAMINE_N-ACETYL-D-GLUCOSAMINE

Reaction: N-acetyl-beta-D-glucosamine [side 1] = N-acetyl-beta-D-glucosamine [side 2]
Mass and charge balanced. Transport between compartments.
Compounds:
- N-acetyl-beta-D-glucosamine (MNXM2138; chebi:28009), C8H15NO6, charge 0, SMILES CC(=O)N[C@@H]1[C@@H](O)[C@H](O)[C@@H](CO)O[C@H]1O

The same reaction in each source database:
- ModelSEED rxn28592 (RXN0-1683.ce.maizeexp.N-ACETYL-D-GLUCOSAMINE_N-ACETYL-D-GLUCOSAMINE): N-Acetyl-beta-D-glucosamine [outside] = N-Acetyl-beta-D-glucosamine [inside]
- ModelSEED rxn38750 (TRANS-RXNBWI-115506.cd.maizeexp.N-ACETYL-D-GLUCOSAMINE_N-ACETYL-D-GLUCOSAMINE): N-Acetyl-beta-D-glucosamine [inside] = N-Acetyl-beta-D-glucosamine [outside]
